growth hormone signaling pathway
Signed pathway graph from BioCarta. Organism: Homo sapiens.
Genes (12): CISH, GH1, GRB2, INS, IRS1, JAK2, PLCG1, PRRT2, PTPN6, RPS6KA1, SLC2A14, SRF

- PIP2 activates or gives rise to (+) IP3; DAG
- CISH activates or gives rise to (+) GH/GH R/GH R/JAK2/JAK2
- Ca2+ activates or gives rise to (+) PKC; Ca2+
- Insulin/Insulin Ra/Insulin Ra/Insulin Rb/Insulin Rb is a complex of Insulin Ra/Insulin Ra/Insulin Rb/Insulin Rb, INS
- Insulin/Insulin Ra/Insulin Ra/Insulin Rb/Insulin Rb activates or gives rise to (+) SHC/GRB2/SOS-1; IRS1
- PTPN6 activates or gives rise to (+) GH/GH R/GH R/JAK2/JAK2
- GH/GH R/GH R/JAK2/JAK2 is a complex of GH R/GH R/JAK2/JAK2, GH1
- GH/GH R/GH R/JAK2/JAK2 activates or gives rise to (+) IRS1; PLCG1
- PLCG1 activates or gives rise to (+) DAG
- DAG activates or gives rise to (+) PKC
- PKC activates or gives rise to (+) PKC; STAT5
- STAT5/STAT5 is a complex of GH/GH R/GH R/JAK2/JAK2, STAT5
- STAT5/STAT5 activates or gives rise to (+) STAT5/STAT5
- IRS1 activates or gives rise to (+) PI3K
- PI3K activates or gives rise to (+) SLC2A14
- RPS6KA1 activates or gives rise to (+) SRF/SRF/TCF